lncRNA-mediated mechanisms of therapeutic resistance
Homo sapiens pathway, WikiPathways WP3672
Classified as: cancer pathway; long non-coding RNA pathway; hepatocellular carcinoma; antineoplastic drug pathway

LncRNA-mediated mechanisms of therapeutic resistance. Mechanisms of tumor cell resistance to chemotherapy or hypoxia involving lncRNA include modulation of drug transporters and elimination, survival signaling pathways, cell cycle progression and DNA repair, sensitization to apoptosis, and modulation of intercellular communication mediated by extracellular vesicles.

This pathway is based on Fig 6 from Parasramka et al.

Proteins on this pathway have targeted assays available via the CPTAC Assay Portal.

How the pathway is wired:
- AK126698 (LINC00970) RNA -| MRUL RNA
- MRUL RNA -> P-gp (ABCB1)
- P-gp (ABCB1) -> Impaired drug expulsion (dashed line)
- P-gp (ABCB1) -> Drug-resistant cancer cells
- UCA1 RNA -> WNT6
- HOTAIR RNA -| p21 (CDKN1A)
- p21 (CDKN1A) -> [G0/G1 cell cycle arrest]
- MEG3 RNA -| TP53
- MEG3 RNA -> Bcl-xl (BCL2L1)
- linc-VLDLR (VLDLR-AS1) RNA -> EV linc-VLDLR (VLDLR-AS1) RNA
- linc-RoR RNA -> EV linc-RoR RNA
- (Bcl-xl (BCL2L1), TP53) -> [Cell proliferation] (dashed line)
- (Bcl-xl (BCL2L1), TP53) -| [Apoptosis] (dashed line)
- Transporter expression -> Cell survival
- HIF1A -> Cell survival

Members (12): WNT6, HIF1A, MEG3, LINC-ROR, HOTAIR, LINC00970, VLDLR-AS1, UCA1, ABCB1, BCL2L1, TP53, CDKN1A

Linked pathways: G0/G1 cell cycle arrest; Apoptosis; Cell proliferation
Diagram labels: Chemotherapy; Hypoxia; HCC cells; EVs; Recipient cells
References:
- Parasramka MA et al. (2016) Long non-coding RNAs as novel targets for therapy in hepatocellular carcinoma. Pharmacol Ther. PMID 27013343